Curated chemical-gene interactions, Comparative Toxicogenomics Database
Organism: Homo sapiens

The compound results in decreased activity of protein:
- KCNH2 (PMID 28551711)

Compound: tenovin-1 (MeSH C000594735)
